Reaction: S-adenosyl-L-methionine:5-dehydro-6-demethoxy-6-hydroxyfumagillol 6-O-methyltransferase
KEGG reaction R13123

## Equation
S-Adenosyl-L-methionine + 5-Dehydro-6-demethoxy-6-hydroxyfumagillol <=> S-Adenosyl-L-homocysteine + 5-Dehydrofumagillol

## Compounds
- S-Adenosyl-L-methionine (C00019, C15H22N6O5S)
- S-Adenosyl-L-homocysteine (C00021, C14H20N6O5S)
- 5-Dehydrofumagillol (C22619, C16H24O4)
- 5-Dehydro-6-demethoxy-6-hydroxyfumagillol (C22631, C15H22O4)

## Pathways
- Biosynthesis of various antibiotics (map00998)
- Metabolic pathways (map01100)
- Biosynthesis of secondary metabolites (map01110)

## Modules
- Fumagillin biosynthesis, farnesyl-PP => fumagillin (M00969)

## Enzymes
- 5-dehydro-6-demethoxy-6-hydroxyfumagillol O-methyltransferase (EC 2.1.1.387)

## Orthologs
- 5-dehydro-6-demethoxy-6-hydroxyfumagillol O-methyltransferase (AF390-400, fmaD, K22571)

## Cross-references
- RHEA: 74714
